A KEGG ortholog group

Diseases:
Melanoma (H00038)
Glioma (H00042)
Cerebroretinal microangiopathy with calcifications and cysts (H02251)
Pulmonary fibrosis and/or bone marrow failure, telomere-related (H02569)
Tumor predisposition syndrome (H02624)

Functional classification:
KEGG Orthology (KO) > Brite Hierarchies > Protein families: genetic information processing > DNA replication proteins
DNA replication proteins > Eukaryotic type > DNA Replication Termination Factors > Telomere proteins > Shelterin complex

The ortholog described above: protection of telomeres protein 1
KEGG ortholog K11109
Symbol: POT1

Genes in model organisms:
Homo sapiens (human): POT1
Mus musculus (house mouse): Pot1a, Pot1b
Rattus norvegicus (rat): Pot1, Pot1b
Danio rerio (zebrafish): pot1
Schizosaccharomyces pombe (fission yeast): pot1

References:
Zaug AJ et al. Functional interaction between telomere protein TPP1 and telomerase. Genes Dev 24:613-22 (2010) doi:10.1101/gad.1881810
Miyoshi T et al. Fission yeast Pot1-Tpp1 protects telomeres and regulates telomere length. Science 320:1341-4 (2008) doi:10.1126/science.1154819
